Diethylnitrosamine (part 4 of 18)
Rattus norvegicus, Comparative Toxicogenomics Database, MeSH D004052

- [Diethylnitrosamine co-treated with caffeic acid phenethyl ester] results in decreased expression of CD14 mRNA (PMID 20360939)
- [Diethylnitrosamine co-treated with Clofibric Acid] affects the expression of CD14 mRNA (PMID 17602206)
- [Diethylnitrosamine co-treated with caffeic acid phenethyl ester] results in decreased expression of CD151 mRNA (PMID 20360939)
- [Diethylnitrosamine co-treated with beta-Naphthoflavone] results in increased expression of CD24 mRNA (PMID 18164116)
- [Diethylnitrosamine co-treated with beta-Naphthoflavone] results in increased expression of CD276 mRNA (PMID 18164116)
- [Diethylnitrosamine co-treated with beta-Naphthoflavone] results in increased expression of CD38 mRNA (PMID 18164116)
- [Diethylnitrosamine co-treated with Thioacetamide] results in increased expression of CD4 mRNA (PMID 23830814)
- [Diethylnitrosamine co-treated with Clofibric Acid] affects the expression of CD46 mRNA (PMID 17602206)
- [Diethylnitrosamine co-treated with beta-Naphthoflavone] results in decreased expression of CD47 mRNA (PMID 18164116)
- [Diethylnitrosamine co-treated with Clofibric Acid] affects the expression of CD47 mRNA (PMID 17602206)
- [Diethylnitrosamine co-treated with beta-Naphthoflavone] results in increased expression of CD48 mRNA (PMID 18164116)
- [Diethylnitrosamine co-treated with beta-Naphthoflavone] results in increased expression of CD52 mRNA (PMID 18164116)
- [Diethylnitrosamine co-treated with beta-Naphthoflavone] results in increased expression of CD63 mRNA (PMID 18164116)
- [Diethylnitrosamine co-treated with Thioacetamide] results in increased expression of CD63 mRNA (PMID 28943392)
- [Diethylnitrosamine co-treated with Thioacetamide] results in increased expression of CD68 mRNA (PMID 28943392)
- [Diethylnitrosamine co-treated with Thioacetamide] results in increased expression of CD74 mRNA (PMID 28943392)
- [Diethylnitrosamine co-treated with caffeic acid phenethyl ester] results in decreased expression of CD86 mRNA (PMID 20360939)
- [Diethylnitrosamine co-treated with Thioacetamide co-treated with Thioctic Acid] results in increased expression of CD8A mRNA (PMID 23830814)
- [Diethylnitrosamine co-treated with Thioacetamide] results in increased expression of CD8A mRNA (PMID 23830814)
- [Diethylnitrosamine co-treated with beta-Naphthoflavone] results in increased expression of CD9 mRNA (PMID 18164116)
- [Diethylnitrosamine co-treated with beta-Naphthoflavone] results in increased expression of CDC20 mRNA (PMID 18164116, 21295105)
- [2-Acetylaminofluorene co-treated with Diethylnitrosamine] results in increased expression of CDC37 mRNA (PMID 16317707)
- [2-Acetylaminofluorene co-treated with Diethylnitrosamine] results in increased expression of CDC37 protein (PMID 16317707)
- [Diethylnitrosamine co-treated with Clofibric Acid] affects the expression of CDC37 mRNA (PMID 17602206)
- [Diethylnitrosamine co-treated with beta-Naphthoflavone] results in decreased expression of CDC42BPA mRNA (PMID 18164116)
- [Diethylnitrosamine co-treated with beta-Naphthoflavone] results in increased expression of CDCA8 mRNA (PMID 18164116)
- [indole-3-carbinol co-treated with Diethylnitrosamine] results in increased expression of CDCA8 mRNA (PMID 22129741)
- [Diethylnitrosamine co-treated with beta-Naphthoflavone] results in increased expression of CDH11 mRNA (PMID 18164116)
- [indole-3-carbinol co-treated with Diethylnitrosamine co-treated with Acetylcysteine] results in decreased expression of CDH11 mRNA (PMID 22129741)
- [Diethylnitrosamine co-treated with beta-Naphthoflavone] results in increased expression of CDH13 mRNA (PMID 18164116)
- [Diethylnitrosamine co-treated with beta-Naphthoflavone] results in decreased expression of CDH17 mRNA (PMID 18164116)
- [Diethylnitrosamine co-treated with Methylcholanthrene] affects the expression of CDH2 protein (PMID 21163286)
- [Diethylnitrosamine co-treated with Methylcholanthrene] results in increased expression of CDH2 protein (PMID 21163286)
- [Diethylnitrosamine co-treated with Methylcholanthrene] results in increased methylation of CDH2 gene (PMID 21163286)
- [Diethylnitrosamine co-treated with beta-Naphthoflavone] results in increased expression of CDH3 mRNA (PMID 18164116)
- [Diethylnitrosamine co-treated with beta-Naphthoflavone] results in increased expression of CDHR5 mRNA (PMID 18164116)
- [Diethylnitrosamine co-treated with beta-Naphthoflavone] results in increased expression of CDK1 mRNA (PMID 18164116)
- [Diethylnitrosamine co-treated with malachite green] results in increased expression of CDK1 mRNA (PMID 12616621)
- [Diethylnitrosamine co-treated with malachite green] results in increased expression of CDK1 protein (PMID 12616621)
- [Diethylnitrosamine co-treated with metanil yellow] results in increased expression of CDK1 mRNA (PMID 12616621)
- [Diethylnitrosamine co-treated with metanil yellow] results in increased expression of CDK1 protein (PMID 12616621)
- Hesperidin inhibits the reaction [Diethylnitrosamine results in increased expression of CDK2 protein] (PMID 30779474)
- [Diethylnitrosamine co-treated with Clofibric Acid] affects the expression of CDK4 mRNA (PMID 17602206)
- [Diethylnitrosamine co-treated with malachite green] results in increased expression of CDK4 mRNA (PMID 12616621)
- [Diethylnitrosamine co-treated with malachite green] results in increased expression of CDK4 protein (PMID 12616621)
- [Diethylnitrosamine co-treated with metanil yellow] results in increased expression of CDK4 mRNA (PMID 12616621)
- [Diethylnitrosamine co-treated with metanil yellow] results in increased expression of CDK4 protein (PMID 12616621)
- thymoquinone inhibits the reaction [Diethylnitrosamine results in increased expression of CDK4 protein] (PMID 24012840)
- [indole-3-carbinol co-treated with Diethylnitrosamine] results in increased expression of CDK6 mRNA (PMID 22129741)
- [indole-3-carbinol co-treated with Diethylnitrosamine] results in increased expression of CDKL3 mRNA (PMID 22129741)
- 2-Acetylaminofluorene inhibits the reaction [Diethylnitrosamine results in decreased expression of CDKN1A protein] (PMID 17582756)
- [Diethylnitrosamine co-treated with 2-Acetylaminofluorene] affects the expression of and affects the localization of CDKN1A protein (PMID 11003613)
- [Diethylnitrosamine co-treated with 2-Acetylaminofluorene] results in decreased expression of CDKN1A mRNA (PMID 14633663)
- [Diethylnitrosamine co-treated with beta-Naphthoflavone] results in decreased expression of CDKN1A mRNA (PMID 18164116)
- [Diethylnitrosamine co-treated with kojic acid] results in increased expression of CDKN1A mRNA (PMID 18544905)
- [Fenofibrate co-treated with Diethylnitrosamine] results in decreased expression of CDKN1A mRNA (PMID 18253720)
- IFNA1 protein inhibits the reaction [[Diethylnitrosamine co-treated with 2-Acetylaminofluorene] results in decreased expression of CDKN1A mRNA] (PMID 14633663)
- [indole-3-carbinol co-treated with Diethylnitrosamine co-treated with Acetylcysteine] results in decreased expression of CDKN1A mRNA (PMID 22129741)
- lanreotide promotes the reaction [Diethylnitrosamine results in increased expression of CDKN1A mRNA] (PMID 19874807)
- Pioglitazone inhibits the reaction [2-Acetylaminofluorene inhibits the reaction [Diethylnitrosamine results in decreased expression of CDKN1A protein]] (PMID 17582756)
- Pioglitazone promotes the reaction [Diethylnitrosamine results in decreased expression of CDKN1A protein] (PMID 17582756)
- pyrazolanthrone promotes the reaction [Diethylnitrosamine results in increased expression of CDKN1A protein] (PMID 19418558)
- thymoquinone inhibits the reaction [Diethylnitrosamine results in decreased expression of CDKN1A protein] (PMID 24012840)
- 2-Acetylaminofluorene promotes the reaction [Diethylnitrosamine results in decreased expression of CDKN1B protein] (PMID 17582756)
- [Ascorbic Acid co-treated with kojic acid co-treated with Diethylnitrosamine] results in decreased expression of CDKN1B mRNA (PMID 18544905)
- [Diethylnitrosamine co-treated with Clofibric Acid] affects the expression of CDKN1B mRNA (PMID 17602206)
- [Diethylnitrosamine co-treated with kojic acid co-treated with Diethylnitrosamine] results in decreased expression of CDKN1B mRNA (PMID 18544905)
- [Fenofibrate co-treated with Diethylnitrosamine] results in decreased expression of CDKN1B mRNA (PMID 18253720)
- Pioglitazone inhibits the reaction [2-Acetylaminofluorene promotes the reaction [Diethylnitrosamine results in decreased expression of CDKN1B protein]] (PMID 17582756)
- Pioglitazone promotes the reaction [Diethylnitrosamine results in decreased expression of CDKN1B protein] (PMID 17582756)
- [2-Acetylaminofluorene co-treated with Diethylnitrosamine] results in increased expression of CDKN2A mRNA (PMID 16317707)
- [2-Acetylaminofluorene co-treated with Diethylnitrosamine] results in increased expression of CDKN2A protein (PMID 16317707)
- Betaine promotes the reaction [Diethylnitrosamine results in decreased expression of CDKN2A mRNA] (PMID 19642983)
- caffeic acid phenethyl ester inhibits the reaction [Diethylnitrosamine results in decreased expression of CDKN2A mRNA] (PMID 20360939)
- [Diethylnitrosamine co-treated with Clofibric Acid] affects the expression of CDKN2A mRNA (PMID 17602206)
- [Diethylnitrosamine co-treated with beta-Naphthoflavone] results in increased expression of CDKN2B mRNA (PMID 21295105)
- isoquercitrin inhibits the reaction [[Diethylnitrosamine co-treated with beta-Naphthoflavone] results in increased expression of CDKN2B mRNA] (PMID 21295105)
- [Diethylnitrosamine co-treated with caffeic acid phenethyl ester] results in decreased expression of CDKN2C mRNA (PMID 20360939)
- [Diethylnitrosamine co-treated with Thioacetamide] results in decreased expression of CDO1 mRNA (PMID 28943392)
- [Diethylnitrosamine co-treated with beta-Naphthoflavone] results in increased expression of CDR2 mRNA (PMID 18164116)
- [Diethylnitrosamine co-treated with beta-Naphthoflavone] results in decreased expression of CDX2 mRNA (PMID 18164116)
- [Diethylnitrosamine co-treated with beta-Naphthoflavone] results in increased expression of CEACAM1 mRNA (PMID 18164116)
- [Diethylnitrosamine co-treated with caffeic acid phenethyl ester] results in increased expression of CEACAM10 mRNA (PMID 20360939)
- [indole-3-carbinol co-treated with Diethylnitrosamine] results in increased expression of CEACAM10 mRNA (PMID 22129741)
- citral inhibits the reaction [Diethylnitrosamine results in increased expression of CEACAM20 protein] (PMID 32302048)
- [indole-3-carbinol co-treated with Diethylnitrosamine] results in increased expression of CEACAM20 mRNA (PMID 22129741)
- [Diethylnitrosamine co-treated with beta-Naphthoflavone] results in increased expression of CELA1 mRNA (PMID 18164116)
- [Diethylnitrosamine co-treated with Thioacetamide] results in decreased expression of CELA1 mRNA (PMID 28943392)
- [Diethylnitrosamine co-treated with beta-Naphthoflavone] results in increased expression of CELSR1 mRNA (PMID 18164116)
- [indole-3-carbinol co-treated with Diethylnitrosamine] results in increased expression of CENPF mRNA (PMID 22129741)
- [Diethylnitrosamine co-treated with beta-Naphthoflavone] results in decreased expression of CENPI mRNA (PMID 18164116)
- [indole-3-carbinol co-treated with Diethylnitrosamine] results in increased expression of CENPK mRNA (PMID 22129741)
- [indole-3-carbinol co-treated with Diethylnitrosamine] results in increased expression of CEP76 mRNA (PMID 22129741)
- [Diethylnitrosamine co-treated with Clofibric Acid] affects the expression of CES1 mRNA (PMID 17602206)
- [Diethylnitrosamine co-treated with kojic acid] results in increased expression of CES1 mRNA (PMID 18544905)
- [Fenofibrate co-treated with Diethylnitrosamine] results in decreased expression of CES1 mRNA (PMID 18253720)
- [Phenobarbital co-treated with Diethylnitrosamine] results in increased expression of CES1E protein (PMID 20935162)
- [Diethylnitrosamine co-treated with beta-Naphthoflavone] results in decreased expression of CES2A mRNA (PMID 18164116)
- [indole-3-carbinol co-treated with Diethylnitrosamine] results in increased expression of CES2C mRNA (PMID 22129741)
- [Diethylnitrosamine co-treated with beta-Naphthoflavone] results in decreased expression of CES2E mRNA (PMID 18164116)
- [Diethylnitrosamine co-treated with beta-Naphthoflavone] results in increased expression of CFAP45 mRNA (PMID 18164116)
- [Diethylnitrosamine co-treated with beta-Naphthoflavone] results in increased expression of CFDP1 mRNA (PMID 18164116)
- [Diethylnitrosamine co-treated with caffeic acid phenethyl ester] results in decreased expression of CGM4 mRNA (PMID 20360939)
- [Diethylnitrosamine co-treated with beta-Naphthoflavone] results in increased expression of CH25H mRNA (PMID 18164116)
- [Diethylnitrosamine co-treated with Clofibric Acid] affects the expression of CHCHD3 mRNA (PMID 17602206)
- [Diethylnitrosamine co-treated with Clofibric Acid] affects the expression of CHCHD6 mRNA (PMID 17602206)
- [indole-3-carbinol co-treated with Diethylnitrosamine] results in increased expression of CHCHD6 mRNA (PMID 22129741)
- [Diethylnitrosamine co-treated with beta-Naphthoflavone] results in increased expression of CHDH mRNA (PMID 18164116)
- [indole-3-carbinol co-treated with Diethylnitrosamine] results in increased expression of CHEK1 mRNA (PMID 22129741)
- Ascorbic Acid inhibits the reaction [[kojic acid co-treated with Diethylnitrosamine] results in increased expression of CHEK2 mRNA] (PMID 18544905)
- [Fenofibrate co-treated with Diethylnitrosamine] results in decreased expression of CHEK2 mRNA (PMID 18253720)
- [indole-3-carbinol co-treated with Diethylnitrosamine] results in increased expression of CHEK2 mRNA (PMID 22129741)
- [kojic acid co-treated with Diethylnitrosamine] results in increased expression of CHEK2 mRNA (PMID 18544905)
- [Diethylnitrosamine co-treated with Clofibric Acid] affects the expression of CHERP mRNA (PMID 17602206)
- [Diethylnitrosamine co-treated with Clofibric Acid] affects the expression of CHES1 mRNA (PMID 17602206)
- [indole-3-carbinol co-treated with Diethylnitrosamine co-treated with Acetylcysteine] results in decreased expression of CHKA mRNA (PMID 22129741)
- [Diethylnitrosamine co-treated with beta-Naphthoflavone] results in increased expression of CHPF mRNA (PMID 18164116)
- [Diethylnitrosamine co-treated with Thioacetamide] results in increased expression of CHPF mRNA (PMID 28943392)
- [indole-3-carbinol co-treated with Diethylnitrosamine co-treated with Acetylcysteine] results in decreased expression of CHRM2 mRNA (PMID 22129741)
- [Diethylnitrosamine co-treated with caffeic acid phenethyl ester] results in decreased expression of CHRNA2 mRNA (PMID 20360939)
- [Diethylnitrosamine co-treated with beta-Naphthoflavone] results in increased expression of CHRNB1 mRNA (PMID 18164116)
- [Diethylnitrosamine co-treated with caffeic acid phenethyl ester] results in increased expression of CHRNE mRNA (PMID 20360939)
- [Diethylnitrosamine co-treated with Phenobarbital] results in decreased methylation of CHST14 promoter (PMID 25374375)
- [Diethylnitrosamine co-treated with Phenobarbital] results in increased expression of CHST14 mRNA (PMID 25374375)
- [indole-3-carbinol co-treated with Diethylnitrosamine] results in increased expression of CHST14 mRNA (PMID 22129741)
- [Fenofibrate co-treated with Diethylnitrosamine] results in increased expression of CHST8 mRNA (PMID 18253720)
- [indole-3-carbinol co-treated with Diethylnitrosamine] results in increased expression of CIDEA mRNA (PMID 22129741)
- [indole-3-carbinol co-treated with Diethylnitrosamine] results in increased expression of CIMAP1A mRNA (PMID 22129741)
- [indole-3-carbinol co-treated with Diethylnitrosamine co-treated with Acetylcysteine] results in decreased expression of CISH mRNA (PMID 22129741)
- [Diethylnitrosamine co-treated with Thioacetamide] results in increased expression of CITED1 mRNA (PMID 28943392)
- [Diethylnitrosamine co-treated with beta-Naphthoflavone] results in decreased expression of CITED2 mRNA (PMID 18164116)
- [Diethylnitrosamine co-treated with Thioacetamide] results in increased expression of CKAP4 mRNA (PMID 28943392)
- [indole-3-carbinol co-treated with Diethylnitrosamine] results in increased expression of CKAP4 mRNA (PMID 22129741)
- caffeic acid phenethyl ester inhibits the reaction [Diethylnitrosamine results in increased expression of CLCN1 mRNA] (PMID 20360939)
- [Diethylnitrosamine co-treated with beta-Naphthoflavone] results in decreased expression of CLCN5 mRNA (PMID 18164116)
- [Diethylnitrosamine co-treated with beta-Naphthoflavone] results in decreased expression of CLDN1 mRNA (PMID 18164116)
- [Diethylnitrosamine co-treated with Clofibric Acid] affects the expression of CLDN1 mRNA (PMID 17602206)
- [indole-3-carbinol co-treated with Diethylnitrosamine co-treated with Acetylcysteine] results in decreased expression of CLDN1 mRNA (PMID 22129741)
- [Diethylnitrosamine co-treated with beta-Naphthoflavone] results in increased expression of CLDN7 mRNA (PMID 18164116)
- [Diethylnitrosamine co-treated with caffeic acid phenethyl ester] results in decreased expression of CLDN7 mRNA (PMID 20360939)
- [indole-3-carbinol co-treated with Diethylnitrosamine co-treated with Acetylcysteine] results in decreased expression of CLEC9A mRNA (PMID 22129741)
- [Diethylnitrosamine co-treated with Thioacetamide] results in increased expression of CLIC1 mRNA (PMID 28943392)
- [Diethylnitrosamine co-treated with caffeic acid phenethyl ester] results in decreased expression of CLIC5 mRNA (PMID 20360939)
- [Diethylnitrosamine co-treated with Clofibric Acid] affects the expression of CLNS1A mRNA (PMID 17602206)
- [Diethylnitrosamine co-treated with caffeic acid phenethyl ester] results in decreased expression of CLOCK mRNA (PMID 20360939)
- [Diethylnitrosamine co-treated with beta-Naphthoflavone] results in decreased expression of CLPX mRNA (PMID 18164116)
- [2-Acetylaminofluorene co-treated with Diethylnitrosamine] results in increased expression of CLU mRNA (PMID 16158176)
- [Diethylnitrosamine co-treated with 2-Acetylaminofluorene] results in increased expression of CLU mRNA (PMID 14656948)
- [Diethylnitrosamine co-treated with kojic acid co-treated with Diethylnitrosamine] results in decreased expression of CLU mRNA (PMID 18544905)
- [Diethylnitrosamine co-treated with beta-Naphthoflavone] results in decreased expression of CLYBL mRNA (PMID 18164116)
- [Diethylnitrosamine co-treated with Clofibric Acid] affects the expression of CLYBL mRNA (PMID 17602206)
- [indole-3-carbinol co-treated with Diethylnitrosamine co-treated with Acetylcysteine] results in decreased expression of CMA1 mRNA (PMID 22129741)
- [Diethylnitrosamine co-treated with beta-Naphthoflavone] results in increased expression of CNN3 mRNA (PMID 18164116)
- [Diethylnitrosamine co-treated with beta-Naphthoflavone] results in increased expression of CNP1 mRNA (PMID 18164116)
- [Diethylnitrosamine co-treated with beta-Naphthoflavone] results in increased expression of COL16A1 mRNA (PMID 18164116)
- [Diethylnitrosamine co-treated with beta-Naphthoflavone] results in increased expression of COL18A1 mRNA (PMID 18164116)
- [Diethylnitrosamine co-treated with Clofibric Acid] affects the expression of COL18A1 mRNA (PMID 17602206)
- [Diethylnitrosamine co-treated with beta-Naphthoflavone] results in increased expression of COL1A1 mRNA (PMID 18164116, 20045035, 21295105)
- [Diethylnitrosamine co-treated with Phenobarbital] results in increased expression of COL1A1 mRNA (PMID 25374375)
- [Diethylnitrosamine co-treated with Phenobarbital] results in increased methylation of COL1A1 promoter (PMID 25374375)
- [Diethylnitrosamine co-treated with Thioacetamide co-treated with Thioctic Acid] affects the expression of COL1A1 mRNA (PMID 23830814)
- [Diethylnitrosamine co-treated with Thioacetamide] results in increased expression of COL1A1 mRNA (PMID 28943392)
- [Diethylnitrosamine co-treated with Thioacetamide] results in increased expression of COL1A2 mRNA (PMID 28943392)
- [Diethylnitrosamine co-treated with beta-Naphthoflavone] results in increased expression of COL27A1 mRNA (PMID 18164116)
- [Diethylnitrosamine co-treated with beta-Naphthoflavone] results in increased expression of COL4A1 mRNA (PMID 18164116)
- [Diethylnitrosamine co-treated with beta-Naphthoflavone] results in increased expression of COL6A2 mRNA (PMID 18164116)
- [Diethylnitrosamine co-treated with beta-Naphthoflavone] results in increased expression of COLEC12 mRNA (PMID 18164116)
- Acetylcysteine inhibits the reaction [[indole-3-carbinol co-treated with Diethylnitrosamine] results in increased expression of COLQ mRNA] (PMID 22129741)
- [indole-3-carbinol co-treated with Diethylnitrosamine co-treated with Acetylcysteine] results in decreased expression of COLQ mRNA (PMID 22129741)
- [indole-3-carbinol co-treated with Diethylnitrosamine] results in increased expression of COLQ mRNA (PMID 22129741)
- [Diethylnitrosamine co-treated with kojic acid co-treated with Diethylnitrosamine] results in decreased expression of COMT mRNA (PMID 18544905)
- [2-Acetylaminofluorene co-treated with Diethylnitrosamine] results in increased expression of COQ6 mRNA (PMID 16158176)
- [Diethylnitrosamine co-treated with beta-Naphthoflavone] results in decreased expression of COQ8A mRNA (PMID 18164116)
- [Diethylnitrosamine co-treated with Clofibric Acid] affects the expression of COQ8A mRNA (PMID 17602206)
- [Diethylnitrosamine co-treated with Thioacetamide] results in decreased expression of COQ8A mRNA (PMID 28943392)
- [Diethylnitrosamine co-treated with Thioacetamide] results in increased expression of CORO1A mRNA (PMID 28943392)
- [indole-3-carbinol co-treated with Diethylnitrosamine] results in increased expression of CORO6 mRNA (PMID 22129741)
- [Diethylnitrosamine co-treated with Thioacetamide] results in increased expression of COTL1 mRNA (PMID 28943392)
- [Diethylnitrosamine co-treated with caffeic acid phenethyl ester] results in decreased expression of COX4I2 mRNA (PMID 20360939)
- [Diethylnitrosamine co-treated with caffeic acid phenethyl ester] results in decreased expression of COX6A2 mRNA (PMID 20360939)
- [Diethylnitrosamine co-treated with beta-Naphthoflavone] results in increased expression of COX6B2 mRNA (PMID 18164116)
- [Phenobarbital co-treated with Diethylnitrosamine] results in increased expression of COX6C protein (PMID 20935162)
- caffeic acid phenethyl ester inhibits the reaction [Diethylnitrosamine results in increased expression of COX7A2 mRNA] (PMID 20360939)
- [Diethylnitrosamine co-treated with Clofibric Acid] affects the expression of COX7A2 mRNA (PMID 17602206)
- [Copper co-treated with Diethylnitrosamine] results in increased expression of CP protein (PMID 20302851)
- [Diethylnitrosamine co-treated with beta-Naphthoflavone] results in increased expression of CPE mRNA (PMID 18164116)
- [Diethylnitrosamine co-treated with Clofibric Acid] affects the expression of CPEB2 mRNA (PMID 17602206)
- [Diethylnitrosamine co-treated with Clofibric Acid] affects the expression of CPEB4 mRNA (PMID 17602206)
- [indole-3-carbinol co-treated with Diethylnitrosamine co-treated with Acetylcysteine] results in decreased expression of CPLX1 mRNA (PMID 22129741)
- [Diethylnitrosamine co-treated with Clofibric Acid] affects the expression of CPNE8 mRNA (PMID 17602206)
- [Phenobarbital co-treated with Diethylnitrosamine] results in decreased expression of CPS1 protein (PMID 20935162)
- [Diethylnitrosamine co-treated with Clofibric Acid] affects the expression of CPSF3 mRNA (PMID 17602206)
- [indole-3-carbinol co-treated with Diethylnitrosamine co-treated with Acetylcysteine] results in decreased expression of CPT1B mRNA (PMID 22129741)
- [Diethylnitrosamine co-treated with beta-Naphthoflavone] results in increased expression of CPZ mRNA (PMID 18164116)
- [Diethylnitrosamine co-treated with beta-Naphthoflavone] results in decreased expression of CRAT mRNA (PMID 18164116)
- [Fenofibrate co-treated with Diethylnitrosamine] results in increased activity of CRAT protein (PMID 18253720)
- [Fenofibrate co-treated with Diethylnitrosamine] results in increased expression of CRAT mRNA (PMID 18253720)
- [indole-3-carbinol co-treated with Diethylnitrosamine co-treated with Acetylcysteine] results in decreased expression of CRAT mRNA (PMID 22129741)
- [indole-3-carbinol co-treated with Diethylnitrosamine] results in increased expression of CRAT mRNA (PMID 22129741)
- [bisphenol A co-treated with Diethylhexyl Phthalate co-treated with Diethylnitrosamine] results in increased expression of CREB1 mRNA (PMID 36608567)
- [bisphenol A co-treated with Diethylhexyl Phthalate co-treated with Diethylnitrosamine] results in increased phosphorylation of CREB1 protein (PMID 36608567)
- [bisphenol A co-treated with Diethylhexyl Phthalate] promotes the reaction [[Diethylnitrosamine co-treated with Methylnitrosourea co-treated with diisopropanolnitrosamine] results in increased phosphorylation of CREB1 protein] (PMID 34186418)
- [bisphenol A co-treated with Diethylnitrosamine co-treated with Methylnitrosourea co-treated with diisopropanolnitrosamine] results in increased phosphorylation of CREB1 protein (PMID 34186418)
- [bisphenol A co-treated with Diethylnitrosamine] results in increased expression of and results in increased phosphorylation of CREB1 protein (PMID 36608567)
- bisphenol A promotes the reaction [[Diethylhexyl Phthalate co-treated with Diethylnitrosamine] results in increased expression of CREB1 protein] (PMID 36608567)
- [Diethylhexyl Phthalate co-treated with Diethylnitrosamine co-treated with Methylnitrosourea co-treated with diisopropanolnitrosamine] results in increased phosphorylation of CREB1 protein (PMID 34186418)
- [Diethylhexyl Phthalate co-treated with Diethylnitrosamine] results in increased expression of and results in increased phosphorylation of CREB1 protein (PMID 36608567)
- [Diethylhexyl Phthalate co-treated with Diethylnitrosamine] results in increased expression of CREB1 mRNA (PMID 36608567)
- [Diethylnitrosamine co-treated with Methylnitrosourea co-treated with diisopropanolnitrosamine] results in increased phosphorylation of CREB1 protein (PMID 34186418)
- [Diethylnitrosamine co-treated with Clofibric Acid] affects the expression of CREG mRNA (PMID 17602206)
- [Diethylnitrosamine co-treated with Clofibric Acid] affects the expression of CRELD2 mRNA (PMID 17602206)
- [Diethylnitrosamine co-treated with beta-Naphthoflavone] results in increased expression of CREM mRNA (PMID 18164116)
- [Diethylnitrosamine co-treated with beta-Naphthoflavone] results in decreased expression of CRISP2 mRNA (PMID 18164116)
- [Diethylnitrosamine co-treated with caffeic acid phenethyl ester] results in decreased expression of CRMP1 mRNA (PMID 20360939)
- [Diethylnitrosamine co-treated with beta-Naphthoflavone] results in decreased expression of CROT mRNA (PMID 18164116)
- [Diethylnitrosamine co-treated with Clofibric Acid] affects the expression of CROT mRNA (PMID 17602206)
- [Diethylnitrosamine co-treated with Thioacetamide] results in decreased expression of CROT mRNA (PMID 28943392)
- [Diethylnitrosamine co-treated with Clofibric Acid] affects the expression of CRP mRNA (PMID 17602206)
- [Diethylnitrosamine co-treated with Thioacetamide] results in decreased expression of CRP mRNA (PMID 28943392)
- [Diethylnitrosamine co-treated with beta-Naphthoflavone] results in increased expression of CRYAB mRNA (PMID 18164116)
- [Diethylnitrosamine co-treated with Thioacetamide] results in increased expression of CRYAB mRNA (PMID 28943392)
- [Diethylnitrosamine co-treated with Thioacetamide] results in decreased expression of CRYBG2 mRNA (PMID 28943392)
- Acetylcysteine inhibits the reaction [[indole-3-carbinol co-treated with Diethylnitrosamine] results in increased expression of CRYGA mRNA] (PMID 22129741)
- [indole-3-carbinol co-treated with Diethylnitrosamine co-treated with Acetylcysteine] results in decreased expression of CRYGA mRNA (PMID 22129741)
- [indole-3-carbinol co-treated with Diethylnitrosamine] results in increased expression of CRYGA mRNA (PMID 22129741)
- [Diethylnitrosamine co-treated with caffeic acid phenethyl ester] results in decreased expression of CRYGE mRNA (PMID 20360939)
- [2-Acetylaminofluorene co-treated with Diethylnitrosamine] results in increased expression of CRYL1 mRNA (PMID 16158176)
- [Diethylnitrosamine co-treated with 2-Acetylaminofluorene] results in increased expression of CRYL1 mRNA (PMID 14656948)
- [Diethylnitrosamine co-treated with Thioacetamide] results in increased expression of CRYL1 mRNA (PMID 28943392)
- [indole-3-carbinol co-treated with Diethylnitrosamine] results in increased expression of CRYL1 mRNA (PMID 22129741)
- [Fenofibrate co-treated with Diethylnitrosamine] results in increased expression of CSF2 mRNA (PMID 18253720)
- [Diethylnitrosamine co-treated with caffeic acid phenethyl ester] results in decreased expression of CSK mRNA (PMID 20360939)
- [Diethylnitrosamine co-treated with beta-Naphthoflavone] results in increased expression of CSMD1 mRNA (PMID 18164116)
